# KN-93
Type: synthetic organic

Targets:
calcium/calmodulin-dependent protein kinase II alpha subunit [Camk2a] (inhibitor, inhibition; pIC50 5.1; rat; PMID 11806708)
calcium/calmodulin-dependent protein kinase II alpha subunit [Camk2a] (inhibitor, inhibition; pIC50 5.8-6.4; mouse; PMID 21292482, 1662507)